EC 1.14.19.77: plasmanylethanolamine desaturase (BRENDA)
Reaction: a plasmanylethanolamine + 2 ferrocytochrome b5 + O2 + 2 H+ = a plasmenylethanolamine + 2 ferricytochrome b5 + 2 H2O
Class: Oxidoreductases > Acting on paired donors, with incorporation or reduction of molecular oxygen > With oxidation of a pair of donors resulting in the reduction of O2 to two molecules of water
Synonyms: 1-O-alkyl-2-acyl-sn-glycero-3-phosphorylethanolamine desaturase, alkylacylglycero-phosphorylethanolamine dehydrogenase, alkylacylglycerophosphoethanolamine desaturase, CarF, dehydrogenase, alkyl-acylglycerophosphorylethanolamine, DELTA1'-alkyl desaturase, DELTA1'-desaturase, desaturase, alkylacylglycerophosphorylethanolamine, EC 1.14.99.19, PEDS, plasmanyl D1'-desaturase, plasmanyl DELTA1'-desaturase, plasmanyl desaturase, plasmanylethanolamine D1-desaturase, TMEM189
KEGG pathways: Ether lipid metabolism
MetaCyc pathways: plasmalogen biosynthesis I (aerobic)

Protein:
- Rattus norvegicus, Mesocricetus auratus, Mus musculus, Oryctolagus cuniculus, Homo sapiens [Wykle 1979, Baumann 1975, Das 1996a, Blank 1992, Watschinger 2013, Rangaswamy 1994, Das 1996b, Werner 2020]
- Charles River adult rats, strain CD; Rattus norvegicus [Wykle 1972]
- Charles River male rats, strain CDF; Rattus norvegicus [Lee 1973]
- NMRI, female, average weight 20 g; Mus musculus [Weber 1982]
- Sprague-Dawley strain, albino rats, 15 days old; Rattus norvegicus [Weber 1982]
- adult animals of either sex; Mesocricetus auratus [Paltauf 1973]
- carF (Q9AE87); Myxococcus xanthus [Gallego-Garcia 2019]
- PEDS1 (A5PLL7); Homo sapiens [Gallego-Garcia 2019]

Reaction and mechanism:
- a plasmanylethanolamine + 2 ferrocytochrome b5 + O2 + 2 H+ = a plasmenylethanolamine + 2 ferricytochrome b5 + 2 H2O (mixed function oxidase); Mesocricetus auratus, Rattus norvegicus [Paltauf 1973, Wykle 1972]

Natural substrates and products:
- a plasmanylethanolamine + 2 ferrocytochrome b5 + O2 + 2 H+ -> a plasmenylethanolamine + 2 ferricytochrome b5 + 2 H2O; Mus musculus, Homo sapiens [Rangaswamy 1994, Werner 2020]
- alkyl ether plasmanylethanolamine + NADPH + O2 -> vinyl ether phosphatidylethanolamine + NADP+ + H2O; Myxococcus xanthus, Homo sapiens [Gallego-Garcia 2019]
- O-1-alkyl-2-acyl-sn-glycero-3-phosphoethanolamine + AH2 + O2 -> O-1-alk-1-enyl-2-acyl-sn-glycero-3-phosphoethanolamine + A + 2 H2O (i.e. plasmanylethanolamine; product: i.e. plasmenylethanolamine); Homo sapiens [Watschinger 2013]
- O-1-alkyl-2-acyl-sn-glycero-3-phosphoethanolamine + electron donor + O2 -> O-1-alk-1-enyl-2-acyl-sn-glycero-3-phosphoethanolamine + oxidized electron donor + H2O; Mesocricetus auratus, Rattus norvegicus [Paltauf 1973, Wykle 1972, Weber 1982]

Substrates and products:
- electron donors: NADPH or NADH; Mesocricetus auratus, Mus musculus, Rattus norvegicus, Oryctolagus cuniculus [Paltauf 1973, Blank 1992]
- high degree of substrate specificity, no substrate is O-1-alkyl-ethanediol-2-phosphoethanolamine; Rattus norvegicus [Baumann 1975]
- highly specific with regard to chain length of saturated alkyl moieties of alkylacylglycerophosphoethanolamines; Mus musculus, Rattus norvegicus [Weber 1982]
- no selectivity of the desaturase for specific acyl chains; Rattus norvegicus [Wykle 1979]
- no substrates: O-3-alkyl-2-acyl-sn-glycero-1-phosphoethanolamine, octadecylglycerol, octadecanal, octadecanol, stearic acid; Mesocricetus auratus [Paltauf 1973]
- the enzyme converts plasmanylethanolamine into plasmenylethanolamine by introducing a vinyl double bound. It requires cytochrome b5, molecular oxygen and either NADPH or NADH as cofactors for functional catalysis. Plasmanylcholines are no substrates for plasmanylethanolamine desaturase; Homo sapiens [Watschinger 2013]
- 1-hexadecyl-2-acyl glycero-3-phosphoethanolamine + NADH + O2 -> ? (in situ in the microsomes via acylation of 1-hexadecyl-glycero-3-phosphoethanolamine); Rattus norvegicus [Wykle 1979]
- 1-O-hexadecyl-rac-glycero-3-phosphorylethanolamine + NADPH + O2 + H+ -> ? (good substrate); Rattus norvegicus [Das 1996b]
- 1-O-pyrenedecyl-sn-glycero-3-phosphoethanolamine + NADPH + O2 + H+ -> ?; Homo sapiens [Werner 2020]
- [1-3H ethanolamine]-1-alkyl-2-lyso-sn-glycero-3-phosphoethanolamine + NADH + O2 + H+ -> ?; Mus musculus [Rangaswamy 1994]
- iso15:0-O-alkylglycerol-bis-trimethylsilyl ether + NADPH + O2 -> iso15:0-dimethylacetal + NADP+ + H2O; Myxococcus xanthus [Gallego-Garcia 2019]
- iso16:0-O-alkylglycerol-bis-trimethylsilyl ether + NADPH + O2 -> iso16:0-dimethylacetal + NADP+ + H2O; Homo sapiens [Gallego-Garcia 2019]
- iso18:0-O-alkylglycerol-bis-trimethylsilyl ether + NADPH + O2 -> iso18:0-dimethylacetal + NADP+ + H2O; Homo sapiens [Gallego-Garcia 2019]
- iso18:1-O-alkylglycerol-bis-trimethylsilyl ether + NADPH + O2 -> iso18:1-dimethylacetal + NADP+ + H2O; Homo sapiens [Gallego-Garcia 2019]
- O-1-alkyl-2-acyl-sn-glycero-3-phosphoethanolamine + electron donor + O2 -> O-1-alk-1-enyl-2-acyl-sn-glycero-3-phosphoethanolamine + oxidized electron donor + H2O; Mus musculus, Rattus norvegicus [Weber 1982, Baumann 1975]
- O-1-alkyl-2-acyl-sn-glycero-3-phosphoethanolamine + electron donor + O2 -> O-1-alk-1-enyl-2-acyl-sn-glycero-3-phosphoethanolamine + oxidized electron donor + H2O (generated in situ by microsomal acylation of alkyllyso-glycero-3-phosphoethanolamine, better substrate than when it is added exogenously); Mus musculus, Rattus norvegicus, Oryctolagus cuniculus, Mesocricetus auratus [Blank 1992]
- O-1-alkyl-2-acyl-sn-glycero-3-phosphoethanolamine + reduced cytochrome b5 + O2 -> O-1-alk-1-enyl-2-acyl-sn-glycero-3-phosphoethanolamine + oxidized cytochrome b5 + 2 H2O (i.e. plasmanylethanolamine, the reaction involves reaction involving cytochrome b5 reductase, molecular oxygen and a reduction equivalent; product: i.e. plasmenylethanolamine); Homo sapiens [Watschinger 2013]
- O-1-hexadecyl-rac-glycero-3-phosphoethanolamine + NADPH + O2 -> ?; Rattus norvegicus [Das 1996a]

Cofactors:
- cytochrome b5; Mus musculus, Rattus norvegicus, Oryctolagus cuniculus, Mesocricetus auratus [Blank 1992, Rangaswamy 1994]
- cytochrome b5 (could be involved); Rattus norvegicus [Wykle 1972]
- NADH; Mesocricetus auratus, Rattus norvegicus, Mus musculus [Paltauf 1973, Wykle 1972, Lee 1973, Wykle 1979, Rangaswamy 1994]
- NADPH; Rattus norvegicus [Das 1996a]
- NADPH (or NADH); Mesocricetus auratus, Rattus norvegicus, Mus musculus, Oryctolagus cuniculus [Paltauf 1973, Wykle 1972, Blank 1992]

Metals and ions:
- Iron (contains two equivalents of iron); Myxococcus xanthus [Gallego-Garcia 2019]
- Mg2+; Mesocricetus auratus, Rattus norvegicus [Paltauf 1973, Wykle 1972, Lee 1973]

Activators (+):
- ATP; Rattus norvegicus [Lee 1973]
- ATP (stimulates the conversion by a factor of 4); Rattus norvegicus [Wykle 1972]
- catalase; Mus musculus, Rattus norvegicus, Oryctolagus cuniculus, Mesocricetus auratus [Blank 1992]
- heat-lable factor of high molecular weight (contained in the 100000 * g supernatant); Mesocricetus auratus [Paltauf 1973]
- Mg2+ (stimulates the conversion by a factor of 2); Rattus norvegicus [Wykle 1972]

Inhibitors (-):
- 1,10-phenanthroline; Mesocricetus auratus [Paltauf 1973]
- cholate (weak inhibition); Mesocricetus auratus [Paltauf 1973]
- CN-; Mesocricetus auratus, Rattus norvegicus [Paltauf 1973, Wykle 1972]
- CN- (be not inhibited by carbon monoxide); Mesocricetus auratus, Mus musculus, Oryctolagus cuniculus, Rattus norvegicus [Blank 1992]
- EDTA; Mesocricetus auratus [Paltauf 1973]
- menadione; Mesocricetus auratus [Paltauf 1973]
- NaN3; Mesocricetus auratus [Paltauf 1973]
- NEM; Mesocricetus auratus [Paltauf 1973]
- oleate (weak inhibition); Mesocricetus auratus [Paltauf 1973]
- p-chloromercuribenzoate; Mesocricetus auratus [Paltauf 1973]
- taurocholate; Mesocricetus auratus [Paltauf 1973]

Specific activity:
- 0.0000028 µmol/min/mg (microsomes plus soluble fraction, enzyme requires a heat-labile factor of high molecular weight contained in the soluble fraction); Mesocricetus auratus [Paltauf 1973]
- 0.0000057-0.0000064 µmol/min/mg (two-dimensional TLC method); Rattus norvegicus [Das 1996a]
- 0.0000066 µmol/min/mg (hydrolysis followed by solvent partition); Rattus norvegicus [Das 1996a]
- 0.000025 µmol/min/mg (tumor cells of rat on fat-free diet); Rattus norvegicus [Lee 1973]
- 0.000029 µmol/min/mg (tumor cells of rat on normal diet); Rattus norvegicus [Lee 1973]
- 0.105 µmol/min/mg (at pH 7.4 and 37°C); Mus musculus [Rangaswamy 1994]

Function:
- the enzyme is a defined enzyme without assigned sequence, these kind of enzymes are known as orphan enzymes; Homo sapiens [Watschinger 2013]
- metabolism (plasmanylethanolamine desaturase is a key enzyme for the biosynthesis of one of the most abundant phospholipidsin the body, the plasmalogens. Ether lipid metabolism including biosynthesis and degradation of platelet-activating factor and plasmalogens, overview); Homo sapiens [Watschinger 2013]
- physiological function (the enzyme mediates light-induced carotenogenesis and and plasmalogen formation in Myxococcus xanthus); Myxococcus xanthus [Gallego-Garcia 2019]

Localisation:
- endoplasmic reticulum; Homo sapiens [Werner 2020]
- membrane; Myxococcus xanthus, Homo sapiens [Gallego-Garcia 2019]
- membrane (bound); Homo sapiens [Watschinger 2013]
- membrane (transmembrane protein); Homo sapiens [Werner 2020]
- microsome; Mesocricetus auratus, Rattus norvegicus [Paltauf 1973, Lee 1973, Wykle 1979, Das 1996a, Das 1996b]
- microsome (microsomal membrane, advisable to check the effect of the soluble fraction); Mus musculus, Rattus norvegicus, Oryctolagus cuniculus, Mesocricetus auratus [Blank 1992]

Source tissue:
- ascites; Mus musculus [Blank 1992]
- ascites (Ehrlich cells); Rattus norvegicus [Blank 1992]
- ascites (Leukemia 1210 and Sarcoma 180 cells); Mus musculus [Weber 1982]
- brain; Rattus norvegicus [Weber 1982, Baumann 1975, Das 1996a, Blank 1992, Das 1996b]
- HAP-1 cell; Homo sapiens [Gallego-Garcia 2019, Werner 2020]
- HEK-293T cell; Homo sapiens [Werner 2020]
- P-388D1 cell; Mus musculus [Blank 1992]
- RAW-264.7 cell; Mus musculus [Rangaswamy 1994]
- sarcoma cell (Fischer R-3259 sarcoma); Rattus norvegicus [Wykle 1972, Lee 1973, Wykle 1979, Blank 1992]
- small intestine mucosa; Mesocricetus auratus [Paltauf 1973, Blank 1992]

Variants:
- H103A (inactive); Myxococcus xanthus [Gallego-Garcia 2019]
- H104A (inactive); Myxococcus xanthus [Gallego-Garcia 2019]
- H113A (inactive); Myxococcus xanthus [Gallego-Garcia 2019]
- H120A (inactive); Homo sapiens [Gallego-Garcia 2019]
- H121A (inactive); Homo sapiens [Gallego-Garcia 2019, Werner 2020]
- H122A (inactive); Homo sapiens [Werner 2020]
- H130A (inactive); Homo sapiens [Gallego-Garcia 2019]
- H131A (the mutant show strongly reduced activity compared to the wild type enzyme); Homo sapiens [Werner 2020]
- H164A (inactive); Myxococcus xanthus [Gallego-Garcia 2019]
- H168A (inactive); Myxococcus xanthus [Gallego-Garcia 2019]
- H183A (the mutant shows enzymatic activity); Myxococcus xanthus [Gallego-Garcia 2019]
- H186A (inactive); Homo sapiens [Gallego-Garcia 2019]
- H187A (inactive); Homo sapiens [Werner 2020]
- H190A (inactive); Homo sapiens [Gallego-Garcia 2019]
- H190A (the mutant shows enzymatic activity); Myxococcus xanthus [Gallego-Garcia 2019]
- H191A (inactive); Myxococcus xanthus, Homo sapiens [Gallego-Garcia 2019, Werner 2020]
- H194A (inactive); Myxococcus xanthus [Gallego-Garcia 2019]
- H195A (inactive); Myxococcus xanthus [Gallego-Garcia 2019]
- H206A (the mutant shows enzymatic activity); Homo sapiens [Gallego-Garcia 2019]
- H213A (the mutant shows enzymatic activity); Homo sapiens [Gallego-Garcia 2019]
- H214A (the mutant shows weak enzymatic activity); Homo sapiens [Gallego-Garcia 2019]
- H215A (inactive); Homo sapiens [Werner 2020]
- H217A (inactive); Homo sapiens [Gallego-Garcia 2019]
- H218A (inactive); Homo sapiens [Gallego-Garcia 2019, Werner 2020]
- H218A (the mutant shows enzymatic activity); Myxococcus xanthus [Gallego-Garcia 2019]
- H219A (inactive); Homo sapiens [Werner 2020]
- H222A (the mutant shows enzymatic activity); Homo sapiens [Gallego-Garcia 2019]
- H78A (inactive); Myxococcus xanthus [Gallego-Garcia 2019]
- H95A (inactive); Homo sapiens [Gallego-Garcia 2019]
- H96A (inactive); Homo sapiens [Werner 2020]

Subunits:
- x * 31000, SDS-PAGE; Myxococcus xanthus, Homo sapiens [Gallego-Garcia 2019]

pH optimum:
- 7-8 (phosphate buffer); Mesocricetus auratus [Paltauf 1973]

Temperature optimum:
- 37 °C; Mus musculus, Oryctolagus cuniculus [Blank 1992]
- 37 °C (enzyme assay); Mesocricetus auratus, Rattus norvegicus [Paltauf 1973, Wykle 1972, Das 1996a, Blank 1992]

Stability:
- activity loss at -23°C, should be used freshly; Rattus norvegicus [Blank 1992]

Storage:
- -23°C, postmitochondrial supernatant stable for two weeks; Rattus norvegicus [Wykle 1972]
- -23°C, supernatant; Rattus norvegicus [Lee 1973]
- -70°C, TES buffer, 0.25 M sucrose, 1 mM EDTA; Rattus norvegicus [Das 1996a]

Names used:
- CarF; Myxococcus xanthus [Gallego-Garcia 2019]
- DELTA1'-alkyl desaturase; Homo sapiens [Watschinger 2013]
- DELTA1'-desaturase; Mus musculus [Rangaswamy 1994]
- EC 1.14.99.19 (formerly); Rattus norvegicus [Das 1996b]
- PEDS; Homo sapiens [Werner 2020]
- plasmanyl D1'-desaturase; Rattus norvegicus [Das 1996a]
- plasmanyl DELTA1'-desaturase; Rattus norvegicus [Das 1996b]
- plasmanyl desaturase; Rattus norvegicus [Das 1996b]
- plasmanylethanolamine D1-desaturase; Mus musculus, Rattus norvegicus, Oryctolagus cuniculus, Mesocricetus auratus [Blank 1992]
- TMEM189; Homo sapiens [Gallego-Garcia 2019, Werner 2020]

References:
[Paltauf 1973] Paltauf, F.; Holasek, A. Enzymatic synthesis of plasmalogens. Characterization of the 1-O-alkyl-2-acyl-8n-glycero-3-phosphorylethanolamine desaturase from mucosa of hamster small intestine (1973), J. Biol. Chem., 248, 1609-1615.
[Wykle 1972] Wykle, R.L.; Blank, M.L.; Malone, B.; Snyder, F. Evidence for a mixed function oxidase in the biosynthesis of ethanolamine plasmalogens from 1-alkyl-2-acyl-sn-glycero-3-phosphorylethanolamine (1972), J. Biol. Chem., 247, 5442-5447.
[Lee 1973] Lee, F.C.; Wykle, R.L.; Blank, M.L.; Snyder, F. Dietary control of stearyl CoA and alkylacylglycerophosphorylethanolamine desaturases in tumor (1973), Biochem. Biophys. Res. Commun., 55, 574-579.
[Wykle 1979] Wykle, R.L.; Schremmer, J.M. Biosynthesis of plasmalogens by the microsomal fraction of Fischer R-3259 sarcoma. Influence of specific 2-acyl chains on the desaturation of 1-alkyl-2-acyl-sn-glycero-3-phosphoethanolamine (1979), Biochemistry, 18, 3512-3517.
[Weber 1982] Weber, N.; Richter, J. Formation of ether lipids and wax esters in mammalian cells. Specificity of enzymes with regard to carbon chains of substrates (1982), Biochim. Biophys. Acta, 711, 197-207.
[Baumann 1975] Baumann, W.J.; Madson, T.H.; Chang, N.; Bandi, P.C.; Schmidt, H.H.O. On the substrate specificity of enol ether formation in rat brain. Metabolism of O-alkyl ethanediol phosphorylethanolamine (1975), Biochem. Biophys. Res. Commun., 66, 717-724.
[Das 1996a] Das, A.K.; Hajra, A.K. A novel chemical synthesis of 1-O-hexadecyl-rac-[2-3H]glycero-3-phosphorylethanolamine and a simple assay for plasmanyl desaturase (1996), J. Lipid Res., 37, 2706-2714.
[Blank 1992] Blank, M.L.; Snyder, F. Plasmanylethanolamine D1-desaturase (1992), Methods Enzymol., 209, 390-396.
[Watschinger 2013] Watschinger, K.; Werner, E.R. Orphan enzymes in ether lipid metabolism (2013), Biochimie, 95, 59-65.
[Gallego-Garcia 2019] Gallego-Garcia, A.; Monera-Girona, A.J.; Pajares-Martinez, E.; Bastida-Martinez, E.; Perez-Castano, R.; Iniesta, A.A.; Fontes, M.; Padmanabhan, S.; Elias-Arnanz, M. A bacterial light response reveals an orphan desaturase for human plasmalogen synthesis (2019), Science, 366, 128-132 .
[Rangaswamy 1994] Rangaswamy, S.; Zoeller, R.A. Fatty acid desaturation in an animal cell mutant defective in plasmanylethanolamine desaturase (1994), Biochim. Biophys. Acta, 1211, 79-84 .
[Das 1996b] Das, A.; Hajra, A. A novel chemical synthesis of 1-O-hexadecyl-rac-[2-3H]glycero-3-phosphorylethanolamine and a simple assay for plasmanyl desaturase (1996), J. Lipid Res., 37, 2706-2714 .
[Werner 2020] Werner, E.R.; Keller, M.A.; Sailer, S.; Lackner, K.; Koch, J.; Hermann, M.; Coassin, S.; Golderer, G.; Werner-Felmayer, G.; Zoeller, R.A.; Hulo, N.; Berger, J.; Watschinger, K. The TMEM189 gene encodes plasmanylethanolamine desaturase which introduces the characteristic vinyl ether double bond into plasmalogens (2020), Proc. Natl. Acad. Sci. USA, 117, 7792-7798 .